Pathway figure: Metabolic coupling between glia and neurons during starvation
Paper: Glia fuel neurons with locally synthesized ketone bodies to sustain memory under starvation. Bryon Silva, et al. Nat Metab. 2022;4(2):213-224. PMC8885408, F5
Automatic matches of the figure's words to Mus musculus gene names (unchecked): fa, Acat1, Mb

Caption: The AMP/ATP ratio decreases during starvation (1), resulting in the activation of AMPK, the major cellular sensor of energy state. AMPK is required to sustain K-AM formation (2). AMPK is required in cortex glia to increase Bmm and CPT1 expression during starvation and to regulate KB transport by Chk (red arrows). During starvation, FAs are mobilized from the internal stores of cortex glia via the action of the lipase Bmm (3). FAs are then imported into the mitochondria via CPT1 and are subsequently oxidized to generate acetyl-CoA, which is used by HMGS for ketogenesis (4). Eventually, KBs are exported from cortex glia via Chk and taken up by neurons via Sln (5). In neurons, during starvation, KBs are used by ACAT1 to generate acetyl-CoA in the mitochondria for energy (6). TCA, tricarboxylic acid cycle; RC, respiratory chain; K, KB; β-Ox, β-oxidation. The metabolic pathways are symbolized by curved arrows, with the pathway position of the enzyme identified in this study appearing in bold.
